Tretinoin
Phasianidae, Comparative Toxicogenomics Database, MeSH D014212

Tretinoin results in increased activity of protein:
- MMP2 (PMID 17332158)

Interactions in context:
- [Thiram co-treated with Tretinoin] results in increased activity of MMP9 protein (PMID 17332158)
